One subsystem of Zhuang2011 - Ecoli FBA with membrane economics (BioModels MODEL1105030000), a genome-scale metabolic model of Escherichia coli: 134 reactions and 53 genes (part 2 of 2).

65. fatty acyl ACP hydrolase, EC 3.1.2.14
   H2O + Palmitoyl-ACP-n-C160ACP -> acyl-carrier-protein + H + Hexadecanoate-n-C160  (cytoplasm)
   Genes: acpH

66. trans 2 decenoyl ACP isomerase
   trans-Dec-2-enoyl-acyl-carrier-protein <-> cis-dec-3-enoyl-acyl-carrier-protein-n-C101  (cytoplasm)
   Genes: fabA

67. 3 oxoacyl acyl carrier protein synthase n C121, EC 2.3.1.41
   cis-dec-3-enoyl-acyl-carrier-protein-n-C101 + H + Malonyl-acyl-carrier-protein -> 3-oxo-cis-dodec-5-enoyl-acyl-carrier-protein + acyl-carrier-protein + CO2  (cytoplasm)
   Genes: fabB

68. 3 oxoacyl acyl carrier protein reductase n C121, EC 1.1.1.100
   3-oxo-cis-dodec-5-enoyl-acyl-carrier-protein + H + Nicotinamide-adenine-dinucleotide-phosphate--reduced -> R-3-hydroxy-cis-dodec-5-enoyl-acyl-carrier-protein + Nicotinamide-adenine-dinucleotide-phosphate  (cytoplasm)
   Genes: fabG

69. 3 hydroxyacyl acyl carrier protein dehydratase n C121, EC 4.2.1.61
   R-3-hydroxy-cis-dodec-5-enoyl-acyl-carrier-protein -> H2O + trans-3-cis-5-dodecenoyl-acyl-carrier-protein  (cytoplasm)
   Genes: fabZ or fabA

70. enoyl acyl carrier protein reductase NADPH  n C121, EC 1.3.1.10
   H + Nicotinamide-adenine-dinucleotide-phosphate--reduced + trans-3-cis-5-dodecenoyl-acyl-carrier-protein -> cis-dodec-5-enoyl-acyl-carrier-protein-n-C121 + Nicotinamide-adenine-dinucleotide-phosphate  (cytoplasm)
   Genes: fabI

71. enoyl acyl carrier protein reductase NADPH  n C161, EC 1.3.1.10
   H + Nicotinamide-adenine-dinucleotide-phosphate--reduced + trans-3-cis-9-palmitoleoyl-acyl-carrier-protein -> cis-hexadec-9-enoyl-acyl-carrier-protein-n-C161 + Nicotinamide-adenine-dinucleotide-phosphate  (cytoplasm)
   Genes: fabI

72. enoyl acyl carrier protein reductase NADPH  n C141, EC 1.3.1.10
   H + Nicotinamide-adenine-dinucleotide-phosphate--reduced + trans-3-cis-7-myristoleoyl-acyl-carrier-protein -> Nicotinamide-adenine-dinucleotide-phosphate + cis-tetradec-7-enoyl-acyl-carrier-protein-n-C141  (cytoplasm)
   Genes: fabI

73. enoyl acyl carrier protein reductase NADPH  n C160, EC 1.3.1.10
   H + Nicotinamide-adenine-dinucleotide-phosphate--reduced + trans-Hexadec-2-enoyl-acyl-carrier-protein -> Nicotinamide-adenine-dinucleotide-phosphate + Palmitoyl-ACP-n-C160ACP  (cytoplasm)
   Genes: fabI

74. enoyl acyl carrier protein reductase NADPH  n C140, EC 2.3.1.86
   H + Nicotinamide-adenine-dinucleotide-phosphate--reduced + trans-Tetradec-2-enoyl-acyl-carrier-protein -> Myristoyl-ACP-n-C140ACP + Nicotinamide-adenine-dinucleotide-phosphate  (cytoplasm)
   Genes: fabI

75. enoyl acyl carrier protein reductase NADPH  n C120, EC 2.3.1.86
   H + Nicotinamide-adenine-dinucleotide-phosphate--reduced + trans-Dodec-2-enoyl-acyl-carrier-protein -> Dodecanoyl-ACP-n-C120ACP + Nicotinamide-adenine-dinucleotide-phosphate  (cytoplasm)
   Genes: fabI

76. UDP N acetyl D mannosaminuronic acid transferase, EC 2.4.1.180
   UDP-N-acetyl-D-mannosaminouronate + Undecaprenyl-diphospho-N-acetyl-glucosamine -> H + UDP + Undecaprenyl-diphospho-N-acetylglucosamine-N-acetylmannosaminuronate  (cytoplasm)
   Genes: rffM

77. dTDP N 4 acetamido 4 6 dideoxy D galactose transferase, EC 2.4.1.325
   dTDP-4-acetamido-4-6-dideoxy-D-galactose + Undecaprenyl-diphospho-N-acetylglucosamine-N-acetylmannosaminuronate -> dTDP + H + Undecaprenyl-diphospho-N-acetylglucosamine-N-acetylmannosaminuronate-N-acetamido-4-6-dideoxy-D-galactose  (cytoplasm)
   Genes: wecF

78. enoyl acyl carrier protein reductase NADPH  n C80, EC 2.3.1.86
   H + Nicotinamide-adenine-dinucleotide-phosphate--reduced + trans-Oct-2-enoyl-acyl-carrier-protein -> Nicotinamide-adenine-dinucleotide-phosphate + Octanoyl-ACP-n-C80ACP  (cytoplasm)
   Genes: fabI

79. enoyl acyl carrier protein reductase NADPH  n C60, EC 2.3.1.86
   H + Nicotinamide-adenine-dinucleotide-phosphate--reduced + trans-Hex-2-enoyl-acyl-carrier-protein -> Hexanoyl-ACP-n-C60ACP + Nicotinamide-adenine-dinucleotide-phosphate  (cytoplasm)
   Genes: fabI

80. enoyl acyl carrier protein reductase NADPH  n C40, EC 2.3.1.86
   But-2-enoyl-acyl-carrier-protein + H + Nicotinamide-adenine-dinucleotide-phosphate--reduced -> Butyryl-ACP-n-C40ACP + Nicotinamide-adenine-dinucleotide-phosphate  (cytoplasm)
   Genes: fabI

81. D alanine D alanine ligase reversible, EC 6.3.2.4
   2 D-Alanine + ATP <-> ADP + D-Alanyl-D-alanine + H + Phosphate  (cytoplasm)
   Genes: ddlA or ddlB

82. UDP N acetylmuramoyl L alanyl D glutamyl meso 2 6 diaminopimeloyl D alanyl D alanine synthetase, EC 6.3.2.10
   D-Alanyl-D-alanine + ATP + UDP-N-acetylmuramoyl-L-alanyl-D-gamma-glutamyl-meso-2-6-diaminopimelate -> ADP + H + Phosphate + UDP-N-acetylmuramoyl-L-alanyl-D-glutamyl-meso-2-6-diaminopimeloyl-D-alanyl-D-alanine  (cytoplasm)
   Genes: murF

83. phospho N acetylmuramoyl pentapeptide transferase meso 2 6 diaminopimelate, EC 2.7.8.13
   Undecaprenyl-phosphate + UDP-N-acetylmuramoyl-L-alanyl-D-glutamyl-meso-2-6-diaminopimeloyl-D-alanyl-D-alanine -> Undecaprenyl-diphospho-N-acetylmuramoyl-L-alanyl-D-glutamyl-meso-2-6-diaminopimeloyl-D-alanyl-D-alanine + UMP  (cytoplasm)
   Genes: mraY

84. UDP N acetylglucosamine N acetylmuramyl pentapeptide pyrophosphoryl undecaprenol N acetylglucosamine transferase, EC 2.4.1.227
   UDP-N-acetyl-D-glucosamine + Undecaprenyl-diphospho-N-acetylmuramoyl-L-alanyl-D-glutamyl-meso-2-6-diaminopimeloyl-D-alanyl-D-alanine -> H + Undecaprenyl-diphospho-N-acetylmuramoyl-N-acetylglucosamine-L-ala-D-glu-meso-2-6-diaminopimeloyl-D-ala-D-ala + UDP  (cytoplasm)
   Genes: murG

85. Ethanolamine ammonia lyase, EC 4.3.1.7
   Ethanolamine -> Acetaldehyde + Ammonium  (cytoplasm)
   Genes: eutC and eutB

86. glucosamine 1 phosphate N acetyltransferase, EC 2.3.1.157, 2.3.1.4
   Acetyl-CoA + D-Glucosamine-1-phosphate -> N-Acetyl-D-glucosamine-1-phosphate + Coenzyme-A + H  (cytoplasm)
   Genes: glmU

87. UDP N acetylglucosamine diphosphorylase, EC 2.7.7.23
   N-Acetyl-D-glucosamine-1-phosphate + H + UTP -> Diphosphate + UDP-N-acetyl-D-glucosamine  (cytoplasm)
   Genes: glmU

88. UDP N acetylglucosamineundecaprenylphosphate N acetylglucosamine 1 phosphate transferase
   UDP-N-acetyl-D-glucosamine + Undecaprenyl-phosphate -> UMP + Undecaprenyl-diphospho-N-acetyl-glucosamine  (cytoplasm)
   Genes: wecA

89. UDP N acetylglucosamine 2 epimerase, EC 5.1.3.14
   UDP-N-acetyl-D-glucosamine <-> UDP-N-acetyl-D-mannosamine  (cytoplasm)
   Genes: wecB

90. UDP N acetylglucosamine 1 carboxyvinyltransferase, EC 2.5.1.7
   Phosphoenolpyruvate + UDP-N-acetyl-D-glucosamine -> Phosphate + UDP-N-acetyl-3-O-1-carboxyvinyl-D-glucosamine  (cytoplasm)
   Genes: murA

91. UDP N acetylenolpyruvoylglucosamine reductase, EC 1.3.1.98
   H + Nicotinamide-adenine-dinucleotide-phosphate--reduced + UDP-N-acetyl-3-O-1-carboxyvinyl-D-glucosamine -> Nicotinamide-adenine-dinucleotide-phosphate + UDP-N-acetylmuramate  (cytoplasm)
   Genes: murB

92. UDP N acetylmuramoyl L alanine synthetase, EC 6.3.2.8
   L-Alanine + ATP + UDP-N-acetylmuramate -> ADP + H + Phosphate + UDP-N-acetylmuramoyl-L-alanine  (cytoplasm)
   Genes: murC

93. UDP N acetylmuramoyl L alanyl D glutamate synthetase, EC 6.3.2.9
   ATP + D-Glutamate + UDP-N-acetylmuramoyl-L-alanine -> ADP + H + Phosphate + UDP-N-acetylmuramoyl-L-alanyl-D-glutamate  (cytoplasm)
   Genes: murD

94. UDP N acetylmuramoyl L alanyl D glutamyl meso 2 6 diaminopimelate synthetase, EC 6.3.2.13
   meso-2-6-Diaminoheptanedioate + ATP + UDP-N-acetylmuramoyl-L-alanyl-D-glutamate -> ADP + H + Phosphate + UDP-N-acetylmuramoyl-L-alanyl-D-gamma-glutamyl-meso-2-6-diaminopimelate  (cytoplasm)
   Genes: murE

95. fatty acid CoA ligase decanoate transport via vectoral Co A coupling
   ATP [cytoplasm] + Coenzyme-A [cytoplasm] + Decanoate-n-C100 [periplasm] + H [periplasm] -> AMP [cytoplasm] + Decanoyl-CoA-n-C100CoA [cytoplasm] + H [cytoplasm] + Diphosphate [cytoplasm]
   Genes: fadD or fadK

96. fatty acid CoA thioesterase decanoate, EC 3.1.2.2
   Decanoyl-CoA-n-C100CoA + H2O -> Coenzyme-A + Decanoate-n-C100 + H  (cytoplasm)
   Genes: tesB

97. fatty acid CoA ligase dodecanoate transport via vectoral Co A coupling
   ATP [cytoplasm] + Coenzyme-A [cytoplasm] + Dodecanoate-n-C120 [periplasm] + H [periplasm] -> AMP [cytoplasm] + Dodecanoyl-CoA-n-C120CoA [cytoplasm] + H [cytoplasm] + Diphosphate [cytoplasm]
   Genes: fadK or fadD

98. fatty acid CoA thioesterase dodecanoate, EC 3.1.2.2
   Dodecanoyl-CoA-n-C120CoA + H2O -> Coenzyme-A + Dodecanoate-n-C120 + H  (cytoplasm)
   Genes: tesB

99. fatty acid CoA ligase tetradecanoate transport via vectoral Co A coupling
   ATP [cytoplasm] + Coenzyme-A [cytoplasm] + H [periplasm] + tetradecanoate-n-C140 [periplasm] -> AMP [cytoplasm] + H [cytoplasm] + Diphosphate [cytoplasm] + Tetradecanoyl-CoA-n-C140CoA [cytoplasm]
   Genes: fadD or fadK

100. fatty acid CoA thioesterase tetradecanoate, EC 3.1.2.2
   H2O + Tetradecanoyl-CoA-n-C140CoA -> Coenzyme-A + H + tetradecanoate-n-C140  (cytoplasm)
   Genes: tesB

101. fatty acid CoA ligase tetradecenoate transport via vectoral Co A coupling
   ATP [cytoplasm] + Coenzyme-A [cytoplasm] + H [periplasm] + tetradecenoate-n-C141 [periplasm] -> AMP [cytoplasm] + H [cytoplasm] + Diphosphate [cytoplasm] + Tetradecenoyl-CoA-n-C141CoA [cytoplasm]
   Genes: fadK or fadD

102. fatty acid CoA thioesterase tetradecenoate
   H2O + Tetradecenoyl-CoA-n-C141CoA -> Coenzyme-A + H + tetradecenoate-n-C141  (cytoplasm)
   Genes: tesB

103. fatty acid CoA ligase hexadecanoate transport via vectoral Co A coupling
   ATP [cytoplasm] + Coenzyme-A [cytoplasm] + H [periplasm] + Hexadecanoate-n-C160 [periplasm] -> AMP [cytoplasm] + H [cytoplasm] + Palmitoyl-CoA-n-C160CoA [cytoplasm] + Diphosphate [cytoplasm]
   Genes: fadK or fadD

104. fatty acid CoA thioesterase hexadecanoate, EC 3.1.2.2, 3.1.2.22
   H2O + Palmitoyl-CoA-n-C160CoA -> Coenzyme-A + H + Hexadecanoate-n-C160  (cytoplasm)
   Genes: tesB

105. fatty acid CoA ligase hexadecenoate transport via vectoral Co A coupling
   ATP [cytoplasm] + Coenzyme-A [cytoplasm] + H [periplasm] + Hexadecenoate-n-C161 [periplasm] -> AMP [cytoplasm] + H [cytoplasm] + Hexadecenoyl-CoA-n-C161CoA [cytoplasm] + Diphosphate [cytoplasm]
   Genes: fadD or fadK

106. fatty acid CoA thioesterase hexadecenoate
   H2O + Hexadecenoyl-CoA-n-C161CoA -> Coenzyme-A + H + Hexadecenoate-n-C161  (cytoplasm)
   Genes: tesB

107. fatty acid CoA ligase octadecanoate transport via vectoral Co A coupling
   ATP [cytoplasm] + Coenzyme-A [cytoplasm] + H [periplasm] + octadecanoate-n-C180 [periplasm] -> AMP [cytoplasm] + H [cytoplasm] + Diphosphate [cytoplasm] + Stearoyl-CoA-n-C180CoA [cytoplasm]
   Genes: fadD or fadK

108. fatty acid CoA thioesterase octadecanoate, EC 3.1.2.2
   H2O + Stearoyl-CoA-n-C180CoA -> Coenzyme-A + H + octadecanoate-n-C180  (cytoplasm)
   Genes: tesB

109. fatty acid CoA ligase octadecenoate transport via vectoral Co A coupling
   ATP [cytoplasm] + Coenzyme-A [cytoplasm] + H [periplasm] + octadecenoate-n-C181 [periplasm] -> AMP [cytoplasm] + H [cytoplasm] + Octadecenoyl-CoA-n-C181CoA [cytoplasm] + Diphosphate [cytoplasm]
   Genes: fadD or fadK

110. fatty acid CoA thioesterase octadecenoate
   H2O + Octadecenoyl-CoA-n-C181CoA -> Coenzyme-A + H + octadecenoate-n-C181  (cytoplasm)
   Genes: tesB

111. fatty acid CoA ligase hexanoate transport via vectoral Co A coupling
   ATP [cytoplasm] + Coenzyme-A [cytoplasm] + H [periplasm] + Hexanoate-n-C60 [periplasm] -> AMP [cytoplasm] + H [cytoplasm] + Hexanoyl-CoA-n-C60CoA [cytoplasm] + Diphosphate [cytoplasm]
   Genes: fadD or fadK

112. fatty acid CoA thioesterase hexanoate
   H2O + Hexanoyl-CoA-n-C60CoA -> Coenzyme-A + H + Hexanoate-n-C60  (cytoplasm)
   Genes: tesB

113. fatty acid CoA ligase octanoate transport via vectoral Co A coupling
   ATP [cytoplasm] + Coenzyme-A [cytoplasm] + H [periplasm] + octanoate-n-C80 [periplasm] -> AMP [cytoplasm] + H [cytoplasm] + Octanoyl-CoA-n-C80CoA [cytoplasm] + Diphosphate [cytoplasm]
   Genes: fadD or fadK

114. fatty acid CoA thioesterase octanoate
   H2O + Octanoyl-CoA-n-C80CoA -> Coenzyme-A + H + octanoate-n-C80  (cytoplasm)
   Genes: tesB

115. glucose 1 phosphate thymidylyltransferase, EC 2.7.7.24
   dTTP + D-Glucose-1-phosphate + H -> dTDPglucose + Diphosphate  (cytoplasm)
   Genes: rffH or rfbA

116. dTDPglucose 4 6 dehydratase, EC 4.2.1.46
   dTDPglucose -> dTDP-4-dehydro-6-deoxy-D-glucose + H2O  (cytoplasm)
   Genes: rfbB or rffG

117. dTDP 4 amino 4 6 dideoxy D glucose transaminase, EC 2.6.1.59
   dTDP-4-dehydro-6-deoxy-D-glucose + L-Glutamate -> 2-Oxoglutarate + dTDP-4-amino-4-6-dideoxy-D-galactose  (cytoplasm)
   Genes: wecE

118. dTDP 4 amino 4 6 dideoxy D glucose acetyltransferase, EC 2.3.1.210
   Acetyl-CoA + dTDP-4-amino-4-6-dideoxy-D-galactose -> Coenzyme-A + dTDP-4-acetamido-4-6-dideoxy-D-galactose + H  (cytoplasm)
   Genes: rffC

119. dTDP 4 dehydrorhamnose 3 5 epimerase, EC 5.1.3.13
   dTDP-4-dehydro-6-deoxy-D-glucose -> dTDP-4-dehydro-6-deoxy-L-mannose  (cytoplasm)
   Genes: rfbC

120. dTDP 4 dehydrorhamnose reductase, EC 1.1.1.133
   dTDP-4-dehydro-6-deoxy-L-mannose + H + Nicotinamide-adenine-dinucleotide-phosphate--reduced -> dTDP-L-rhamnose + Nicotinamide-adenine-dinucleotide-phosphate  (cytoplasm)
   Genes: rfbD

121. UTP glucose 1 phosphate uridylyltransferase irreversible, EC 2.7.7.64, 2.7.7.9
   D-Glucose-1-phosphate + H + UTP -> Diphosphate + UDPglucose  (cytoplasm)
   Genes: galU

122. glutamine fructose 6 phosphate transaminase, EC 2.6.1.16
   D-Fructose-6-phosphate + L-Glutamine -> D-Glucosamine-6-phosphate + L-Glutamate  (cytoplasm)
   Genes: glmS

123. phosphoglucosamine mutase, EC 5.4.2.10
   D-Glucosamine-1-phosphate <-> D-Glucosamine-6-phosphate  (cytoplasm)
   Genes: glmM

124. glutamate racemase, EC 5.1.1.3
   D-Glutamate <-> L-Glutamate  (cytoplasm)
   Genes: murI

125. myo inositol 1 phosphatase, EC 3.1.3.25
   H2O + 1D-myo-Inositol-1-phosphate -> myo-Inositol + Phosphate  (cytoplasm)
   Genes: suhB

126. undecaprenyl diphosphatase
   H2O + Undecaprenyl-diphosphate -> H + Phosphate + Undecaprenyl-phosphate  (cytoplasm)
   Genes: pgpB or ybjG or bacA

127. undecaprenyl diphosphatase periplasm
   H2O + Undecaprenyl-diphosphate -> H + Phosphate + Undecaprenyl-phosphate  (periplasm)
   Genes: ybjG or pgpB or bacA

128. UDPgalactopyranose mutase, EC 5.4.99.9
   UDPgalactose -> UDP-D-galacto-1-4-furanose  (cytoplasm)
   Genes: glf

129. GDP 4 dehydro 6 deoxy D mannose epimerase, EC 5
   GDP-4-dehydro-6-deoxy-D-mannose -> GDP-4-oxo-L-fucose  (cytoplasm)
   Genes: fcl

130. GDP 4 oxo L fucose reductase, EC 1.1.1.271
   GDP-4-oxo-L-fucose + H + Nicotinamide-adenine-dinucleotide-phosphate--reduced -> GDP-L-fucose + Nicotinamide-adenine-dinucleotide-phosphate  (cytoplasm)
   Genes: fcl

131. GDP mannose mannosyl hydrolase
   GDP-D-mannose + H2O -> GDP + H + D-Mannose  (cytoplasm)
   Genes: gmm

132. GDP mannose phyrophosphatase, EC 3.6.1.-, 3.6.1.21
   GDP-D-mannose + H2O -> GMP + 2 H + D-Mannose-1-phosphate  (cytoplasm)
   Genes: nudK

133. mannose 1 phosphate guanylyltransferase GDP, EC 2.7.7.22
   GDP + H + D-Mannose-1-phosphate -> GDP-D-mannose + Phosphate  (cytoplasm)
   Genes: cpsB

134. GDP D mannose dehydratase, EC 4.2.1.47
   GDP-D-mannose -> GDP-4-dehydro-6-deoxy-D-mannose + H2O  (cytoplasm)
   Genes: gmd

Subsystem: Cell Envelope Biosynthesis